MNXR196425: 1,3,7-trimethylurate,NADH:oxygen oxidoreductase (1,3,7-trimethyl-5-hydroxyisourate forming)

Reaction: NADH + 1,3,7-trimethylurate + H(+) + O2 = 1,3,7-trimethyl-5-hydroxyisourate + NAD(+) + H2O
Mass and charge balanced.
Compounds:
- NADH (MNXM10; chebi:57945), C21H27N7O14P2, charge -2, SMILES NC(=O)C1=CN([C@@H]2O[C@H](COP(=O)([O-])OP(=O)([O-])OC[C@H]3O[C@@H](N4C=NC5=C4N=CN=C5N)[C@H](O)[C@@H]3O)[C@@H](O)[C@H]2O)C=CC1
- 1,3,7-trimethylurate (MNXM1368925; chebi:691622), C8H10N4O3, charge 0, SMILES CN1C(=O)C2=C(NC(=O)N2C)N(C)C1=O
- H(+) (MNXM1; mnx:PROTON), H, charge 1, SMILES [H+]
- O2 (MNXM735438; chebi:15379), O2, charge 0, SMILES O=O
- 1,3,7-trimethyl-5-hydroxyisourate (MNXM147662; chebi:90885), C8H10N4O4, charge 0, SMILES CN1C(=O)N(C)C2=NC(=O)N(C)C2(O)C1=O
- NAD(+) (MNXM8; chebi:57540), C21H26N7O14P2, charge -1, SMILES NC(=O)C1=CC=C[N+]([C@@H]2O[C@H](COP(=O)([O-])OP(=O)([O-])OC[C@H]3O[C@@H](N4C=NC5=C4N=CN=C5N)[C@H](O)[C@@H]3O)[C@@H](O)[C@H]2O)=C1
- H2O (WATER; mnx:WATER), H2O, charge 0, SMILES [H]O[H]
EC numbers: 1.14.13.212 (1,3,7-trimethyluric acid 5-monooxygenase)

The same reaction in each source database:
- KEGG R11153 (1,3,7-trimethylurate,NADH:oxygen oxidoreductase (1,3,7-trimethyl-5-hydroxyisourate forming)): 1,3,7-Trimethyluric acid + NADH + H+ + Oxygen <=> 1,3,7-Trimethyl-5-hydroxyisourate + NAD+ + H2O
- MetaCyc RXN-15454 (trimethylurate monooxygenase): 1,3,7-trimethylurate + dioxygen + NADH + H+ => 1,3,7-trimethyl-5-hydroxyisourate + NAD+ + H2O
- Rhea 48992: 1,3,7-trimethylurate + NADH + O2 + H(+) = 1,3,7-trimethyl-5-hydroxyisourate + NAD(+) + H2O
